A KEGG ortholog group

[Diseases]
* Pontocerebellar hypoplasia (H00897)

[Functional classification]
* KEGG Orthology (KO) > Brite Hierarchies > Protein families: genetic information processing > Membrane trafficking
* Membrane trafficking > Protein recycling > Others > EARP complex
* Membrane trafficking > Endosome - Golgi transport > Tethering complex > GARP complex

Name of this ortholog: vacuolar protein sorting-associated protein 51
KEGG ortholog K20296
Symbol: ANG2, VPS51

[Genes in model organisms]
* Homo sapiens (human): VPS51
* Mus musculus (house mouse): Vps51
* Drosophila melanogaster (fruit fly): Vps51
* Caenorhabditis elegans (nematode): vps-51
* Arabidopsis thaliana (thale cress): AT4G02030
* Rattus norvegicus (rat): Vps51
* Danio rerio (zebrafish): vps51
* Oryza sativa japonica (Japanese rice): 4334042

[References]
* Perez-Victoria FJ et al. Ang2/fat-free is a conserved subunit of the Golgi-associated retrograde protein complex. Mol Biol Cell 21:3386-95 (2010) doi:10.1091/mbc.E10-05-0392
* Lemmens IH et al. Identification and molecular characterization of TM7SF2 in the FAUNA gene cluster on human chromosome 11q13. Genomics 49:437-42 (1998) PMID:9615229
